Relations of Homo sapiens SNORD56 in Comparative Toxicogenomics Database, through Pathway Commons

SNORD56 is affected by Arsenic [PMID 32525701]; Resveratrol [PMID 26667767]; lipopolysaccharide [PMID 26667767]; temozolomide [PMID 31758290]; versicolorin A [PMID 32106047].